Pathway: fatty acid metabolism
Organism: Olea europaea (Common olive)

Class: Lipid metabolism

Member: Stearoyl-[acyl-carrier-protein] 9-desaturase, chloroplastic, UniProt Q43593, EC 1.14.19.2
  octadecanoyl-[ACP] + 2 reduced [2Fe-2S]-[ferredoxin] + O2 + 2 H(+) = (9Z)-octadecenoyl-[ACP] + 2 oxidized [2Fe-2S]-[ferredoxin] + 2 H2O [RHEA:11776]
  Cofactors: Fe(2+)
  Location: Plastid, chloroplast. Plastid
  Function: Converts stearoyl-ACP to oleoyl-ACP by introduction of a cis double bond between carbons 9 and 10 of the acyl chain.
